MNXR196961: reaction in the MetaNetX namespace

Reaction: 8-O-methyl-13-hydroxynorjavanicin (MNXM1368626) + CO2 (MNXM13) = 8-O-methyl-13-carboxynorjavanicin (MNXM163699)
Not balanced or not checked.

The same reaction in each source database:
- MetaCyc RXN-16867: 8-O-methyl-13-carboxynorjavanicin => 8-O-methyl-13-hydroxynorjavanicin + CO2
